Relations of Homo sapiens NDRG3 in Comparative Toxicogenomics Database, through Pathway Commons
Gene-to-gene relations here were derived automatically, often by joining two papers through a shared chemical. They need not mean that one gene acts on the other.

NDRG3 has its expression controlled by NOG [PMID 27188386].
NDRG3 has its state changed by OGA.
NDRG3 is affected by 1-chloro-2,4-dinitrobenzene; 2,3,7,8-tetrachlorodibenzodioxine [PMID 21570461, 22574217]; 2-methylcholine [PMID 21179406]; FR900359 [PMID 37730182]; N(alpha)-methyl-L-tryptophan [PMID 31054353]; all-trans-retinoic acid [PMID 33167477]; aristolochic acid A [PMID 33212167]; benzo[a]pyrene [PMID 27901495]; bisphenol A [PMID 31601247]; bortezomib [PMID 20977926]; cadmium atom [PMID 35301059]; caffeine [PMID 35688186]; cisplatin [PMID 27392435, 27594783]; cobalt dichloride [PMID 19320972]; coumarin [PMID 35688186]; cyclosporin A [PMID 20106945, 25562108, 27989131]; dorsomorphin [PMID 27188386]; doxorubicin [PMID 29803840]; enzyme inhibitor [PMID 23301498]; formaldehyde [PMID 23649840]; fulvestrant [PMID 31601247]; ivermectin [PMID 32959892]; mercury dichloride [PMID 27188386]; methylmercury chloride [PMID 28001369]; potassium dichromate [PMID 23718831].
NDRG3 is affected by sulforaphane [PMID 31838189]; sunitinib [PMID 31533062]; temozolomide [PMID 31758290]; tert-butyl hydroperoxide [PMID 15336504]; valproic acid [PMID 23179753, 25979313, 27188386]; vorinostat [PMID 27188386].